Possible Homo sapiens genes, matched automatically to the figure's text: STAT3, TLR4, MYD88, TAB2, TAB1
Possible Mus musculus genes, matched automatically to the figure's text: Stat3, T2, Tlr4, Myd88, Tab2, Tab1

Caption: Relative cell signal transduction including MAPK signaling pathway, TLR/NF-κB signaling pathway, JAK/STAT signaling pathway were regulated by SLBZP.
Paper: Traditional Chinese medicine prescription Shenling BaiZhu powder to treat ulcerative colitis: Clinical evidence and potential mechanisms. Jing Chen, et al. Front Pharmacol. 2022;13:978558. PMC9494158, F4
Pathway figure: Traditional Chinese medicine prescription Shenling BaiZhu powder to treat ulcerative colitis: Clinical evidence and potential mechanisms
